NapB2, Monooxygenase (MITE MITE0000084; uniprot A7KGZ3, genpept ABS50452.1)

Organism: Streptomyces aculeolatus
Cluster: napyradiomycin A80915C, napyradiomycin 2, napyradiomycin 3, napyradiomycin 4 (MIBiG BGC0001079)

Reaction 1: oxidation. Oxidation of 1,3,6,8-tetrahydroxynaphthalene (THN) to flaviolin.
  Oc1cc(O)c2c(O)cc(O)cc2c1 => O=C1C(O)=CC(=O)c2c(O)cc(O)cc21 (Oxidation of 1,3,6,8-tetrahydroxynaphthalene (THN) to flaviolin.) [intermediate]
  reaction SMARTS: [#8:14]-[c:8]1[c:9][c:10](-[#8:12])[c:1]2[c:2](-[#8:11])[c:3][c:4](-[#8:13])[c:5][c:6]2[c:7]1>>[#8:13]-[c:4]1[c:3][c:2](-[#8:11])[c:1]2[c:6]([c:5]1)[c:7](=[O:15])[c:8](-[#8:14])[c:9][c:10]2=[O:12]
  evidence: Inference from genomic data and chemical structure; doi:10.1074/jbc.M611046200, doi:10.1021/ja201088k

References: doi:10.1074/jbc.M611046200